Pathway: peptidoglycan recycling
Organism: Xylella fastidiosa (strain Temecula1 / ATCC 700964)

Class: Cell wall biogenesis

Member: Anhydro-N-acetylmuramic acid kinase, gene anmK (PD_0130), UniProt Q87F08, EC 2.7.1.170
  1,6-anhydro-N-acetyl-beta-muramate + ATP + H2O = N-acetyl-D-muramate 6-phosphate + ADP + H(+) [RHEA:24952]
  Function: Catalyzes the specific phosphorylation of 1,6-anhydro-N-acetylmuramic acid (anhMurNAc) with the simultaneous cleavage of the 1,6-anhydro ring, generating MurNAc-6-P. Is required for the utilization of anhMurNAc either imported from the medium or derived from its own cell wall murein, and thus plays a role in cell wall recycling.
  Evidence for the pathway: by sequence model
Member: Beta-hexosaminidase, gene nagZ (PD_1383), UniProt Q87BR5, EC 3.2.1.52
  Hydrolysis of terminal non-reducing N-acetyl-D-hexosamine residues in N-acetyl-beta-D-hexosaminides.
  Location: Cytoplasm
  Function: Plays a role in peptidoglycan recycling by cleaving the terminal beta-1,4-linked N-acetylglucosamine (GlcNAc) from peptide-linked peptidoglycan fragments, giving rise to free GlcNAc, anhydro-N-acetylmuramic acid and anhydro-N-acetylmuramic acid-linked peptides.
  Evidence for the pathway: by sequence model
